Chang2010_Reduced_Kidney_FBA (BioModels MODEL1011080004): Miscellaneous
Organism: Homo sapiens
4 reactions and 4 genes.

- CO2 + H2O <=> carbonic acid in the cytoplasm. carboxylicaciddissociation, encoded by (CA12) or (CA12) or (CA2).
- H+ + Bicarbonate <=> carbonic acid in the cytoplasm. carboxylicaciddissociation, no gene assigned.
- 2 Hydrogen peroxide => 2 H2O + O2 in the peroxisome. catalaseA,peroxisomal (EC 1.11.1.21, 1.11.1.6), encoded by CAT.
- H2O + Diphosphate => H+ + 2 Phosphate in the endoplasmic_reticulum. inorganicdiphosphatase,endoplasmicreticulum (EC 3.6.1.1), encoded by G6PC3.